mini-ykkC regulon
Mesorhizobium loti MAFF303099, RegPrecise 3

Biological process: Multidrug resistance
Regulator family: RF01068
Regulog: mini-ykkC - Rhizobiales
Regulator type: RNA regulatory element
Size: 1 genes in 1 operons
Method: comparative genomics reconstruction; positions are relative to the first gene's start codon

Regulated operons:
Operon ykkc
  Element: CGCGGGGACGACCCC... at -112 (score 44.4)
  ykkc (mlr4864): Quaternary ammonium compound-resistance protein sugE
